SynGO synapse annotation of Notch1
Organism: Mus musculus
Type: Gene Ontology causal activity model
Rationale: Figure 1a: immunogold EM of hippocampal cryosections using a specific antibody against the cytoplasmic tail of Notch1 showed localization to the postsynaptic density Figure 1c,d: Fluorescent immunolabeling on primary neuronal cultures shows that Notch1 and ApoER2 are partially co-expressed in NMDAR1 positive puncta. Similarly, dendritic (spine) puncta for Notch1 and Dab1 are observed. Further functional assays confirm that Notch1 not only co-localized with these proteins but also interferes with the Reelin pathway and regulates NMDA transmission, adding further credibility to postsynaptic localization. Based on the known transmembrane topology of this protein, "integral component of ... membrane" term was selected.. Experimental description: M&M: "Immunoelectronmicroscopy (IEM) - Mouse brains were perfused with an IEM fixative buffer" antibody: goat anti Notch1 (c-20; 1:500; sc-6014, Santa Cruz Biotechnology, USA)

Annotated activities:
1. activity of Notch1 [PMID 26635527]
   occurs in: postsynaptic density membrane (part of Schaffer collateral - CA1 synapse) [PMID 26635527]

Gene products: Notch1